ModelSEED biochemistry: EC 3.6.4

3 reactions.

unnamed reaction (rxn43237): ATP + Chap-ADP-apo-SP-Complex <=> ADP + D-form-FeS-Cluster-Scaffold-Proteins. EC 3.6.4.-; MetaCyc RXN-14391; not balanced as written (CPDFORMERROR)
unnamed reaction (rxn46322): H2O + ATP <=> ADP + Phosphate + H+ + Membrane-Compartments. EC 3.6.4.6; MetaCyc 3.6.4.6-RXN; not balanced as written (CPDFORMERROR)
unnamed reaction (rxn41991): H2O [inside] + ATP [inside] + General-Protein-Substrates [inside] => ADP [inside] + Phosphate [inside] + H+ [inside] + General-Protein-Substrates [outside]. EC 3.6.4.7, 7.4.2.c, 7.4.2.d, 7.4.2.h; dG'0 -6.3 +/- 0.1 kcal/mol (eQuilibrator); MetaCyc 3.6.3.50-RXN, 3.6.3.51-RXN, 3.6.3.52-RXN, 3.6.4.7-RXN, RXN-20761